Organism: Homo sapiens

Regulation collected from pathway and interaction resources:
1. FOXP3 (Forkhead box protein P3) regulates transcription of [this gene product] [HTRIdb; PMID 20554955]

Intercellular roles and location: intracellular

Target: ZNF705A
Identifier: Q6ZN79
Protein name: Zinc finger protein 705A